# Plasma prekallikrein (Plasma kallikrein, KLKB1, UniProt P03952)

Organism: Homo sapiens
EC: 3.4.21.34

## Function
The enzyme cleaves Lys-Arg and Arg-Ser bonds. It activates, in a reciprocal reaction, factor XII after its binding to a negatively charged surface. It also releases bradykinin from HMW kininogen and may also play a role in the renin-angiotensin system by converting prorenin into renin